A human disease entry

[Genes]
  SARS2 (seryl-tRNA synthetase 2, mitochondrial)

[Pathways]
  Aminoacyl-tRNA biosynthesis (hsa00970)

The disease described above: HUPRA syndrome
KEGG disease H02441
Category: Inherited metabolic disorder

HUPRA syndrome is a multisystemic mitochondrial cytopathy of infancy, characterized by hyperuricemia, pulmonary hypertension, renal failure, and alkalosis. It has been reported that mutations in SARS2 encoding the mitochondrial seryl-tRNA synthetase, cause HUPRA syndrome.

[Classification]
  Human diseases in ICD-11 classification > 05 Endocrine, nutritional or metabolic diseases > Metabolic disorders > Inborn errors of metabolism > 5C5Y  Other specified inborn errors of metabolism

[Cross-references]
  ICD-11: 5C5Y
  OMIM: 613845

[References]
  Belostotsky R et al. Mutations in the mitochondrial seryl-tRNA synthetase cause hyperuricemia, pulmonary hypertension, renal failure in infancy and alkalosis, HUPRA syndrome. Am J Hum Genet 88:193-200 (2011) doi:10.1016/j.ajhg.2010.12.010
